4-Oxobutanoate (cpd00199) in ModelSEED biochemistry

formula C4H5O3, charge -1, mass 101.0; SMILES O=CCCC(=O)[O-]; InChIKey UIUJIQZEACWQSV-UHFFFAOYSA-M

Synonyms: Succinate semialdehyde; Succinic semialdehyde; succ-S-ald; succinate semialdehyde; succinic semialdehyde; succinyl semialdehyde

KEGG C00232; MetaCyc SUCC-S-ALD; ChEBI 57706; BiGG sucsal

Formed in:
- 2-Oxoglutarate + H+ => CO2 + 4-Oxobutanoate (rxn00203, EC 4.1.1.71)
- NAD + 4-Hydroxybutanoate <=> NADH + H+ + 4-Oxobutanoate (rxn01201, EC 1.1.1.61, 1.2.1.16)
- 4-Hydroxy-2-ketopimelate <=> Pyruvate + 4-Oxobutanoate (rxn01202, EC 4.1.2.-, 4.1.2.52)
- 2-Oxoglutarate + GABA <=> L-Glutamate + 4-Oxobutanoate (rxn01204, EC 2.6.1.19)
- 2 H2O + H+ + 2-(Acetamidomethylene)succinate => CO2 + NH3 + Acetate + 4-Oxobutanoate (rxn01205, EC 3.5.1.29)
- NADPH + H+ + Succinyl-CoA <=> NADP + CoA + 4-Oxobutanoate (rxn16140, EC 1.2.1.76)
- NADP + 4-Hydroxybutanoate <=> NADPH + H+ + 4-Oxobutanoate (rxn16141, EC 1.1.1.-, 1.1.1.co)
- H2O + 6-Hydroxy-3-succinoylpyridine <=> 4-Oxobutanoate + 2,5-Dihydroxypyridine (rxn16314, EC 3.7.1.-)
- H2O + 4-Methylaminobutyrate => 2 H+ + Methanamine + 4-Oxobutanoate (rxn23354, EC 3.5.1.-)
- NADH + O2 + 3 H+ + 6-Hydroxy-3-succinoylpyridine => H2O + NAD + 4-Oxobutanoate + 2,5-Dihydroxypyridine (rxn23367, EC 1.14.13.-)
- Glyoxalate + GABA <=> Glycine + 4-Oxobutanoate (rxn23587, EC 2.6.1.-, 2.6.1.96)
- Pyruvate + GABA <=> L-Alanine + 4-Oxobutanoate (rxn24212, EC 2.6.1.-, 2.6.1.19)
- GABA + Vanillin <=> 4-Oxobutanoate + Vanillylamine (rxn39901)
- 2 NADH + O2 + 2 H+ + 6-Hydroxy-3-succinoylpyridine => H2O + 2 NAD + 4-Oxobutanoate + 2,5-Dihydroxypyridine (rxn39954, EC 1.14.13.163)
- H2O + O2 + 4-Methylaminobutyrate => H2O2 + Methanamine + 4-Oxobutanoate (rxn40005, EC 1.5.3.21)
- 2-Oxoglutarate + 4-Hydroxybutanoate <=> 4-Oxobutanoate + (R)-2-Hydroxyglutarate (rxn40978, EC 1.1.99.24)
- O2 + H+ + gamma-butyrobetaine + NADH-P-OR-NOP <=> H2O + 4-Oxobutanoate + (CH3)3N + NAD-P-OR-NOP (rxn41998, EC 1.14.13.239)
- 2 H2O + H+ + (2E)-2-(acetamidomethylene)succinate => CO2 + NH3 + Acetate + 4-Oxobutanoate (rxn47852, EC 3.5.1.29)
- 2 H2O + H+ + (E)-2-((N-methylformamido) methylene)succinate => CO2 + Formate + Methanamine + 4-Oxobutanoate (rxn54204)
- NADH + O2 + H+ + gamma-butyrobetaine => H2O + NAD + 4-Oxobutanoate + (CH3)3N (rxn54480)
- H2O + O2 + GABA => NH3 + H2O2 + 4-Oxobutanoate (rxn55018)
Consumed in:
- H2O + NAD + 4-Oxobutanoate => NADH + Succinate + 2 H+ (rxn00508, EC 1.2.1.16, 1.2.1.24)
- H2O + NADP + 4-Oxobutanoate => NADPH + Succinate + 2 H+ (rxn00509, EC 1.2.1.16, 1.2.1.79)
- Pyruvate + 4-Oxobutanoate <=> 2,4-Dihydroxyhept-2-enedioate (rxn01203, EC 4.1.2.-)
- NH3 + HCN + 4-Oxobutanoate => H2O + H+ + 4-Amino-4-cyanobutanoic acid (rxn01206)
- 4-Oxobutanoate + Isochorismate => Pyruvate + SHCHC (rxn10626)
- H+ + 4-Oxobutanoate + NADH-P-OR-NOP <=> 4-Hydroxybutanoate + NAD-P-OR-NOP (rxn24214, EC 1.2.1.-, 1.2.1.16)
- H2O + 4-Oxobutanoate + NAD-P-OR-NOP <=> Succinate + 2 H+ + NADH-P-OR-NOP (rxn26302, EC 1.2.1.16)
- NAD + 4-Oxobutanoate => NADH + Succinate (rxn31081)
- NADP + 4-Oxobutanoate => NADPH + Succinate (rxn31082)